methylprednisolone
Type: metabolite, approved drug

Targets:
Glucocorticoid receptor [NR3C1] (agonist, selective; pKi 8.3; human)
TRPC5 [TRPC5] (activator, activation; pEC50 4.9; human; PMID 28807145)